Organism: Pectobacterium atrosepticum (strain SCRI 1043 / ATCC BAA-672) (Erwinia carotovora subsp. atroseptica)

Sub-pathway: glutathione from L-cysteine and L-glutamate
Step 1 of 2: Glutamate--cysteine ligase, gene gshA (ECA3363), UniProt Q6D1T4, EC 6.3.2.2
  L-cysteine + L-glutamate + ATP = gamma-L-glutamyl-L-cysteine + ADP + phosphate + H(+) [RHEA:13285]
  Evidence for the pathway: by sequence model

Pathway: glutathione biosynthesis (sulfur metabolism) in Pectobacterium atrosepticum (strain SCRI 1043 / ATCC BAA-672) (Erwinia carotovora subsp. atroseptica).
